Curated chemical-gene interactions, Comparative Toxicogenomics Database
Organism: Mus musculus

Interactions in context:
- the compound inhibits the reaction [methylmercuric chloride inhibits the reaction [Tetrachlorodibenzodioxin results in increased activity of CYP1A1 protein]] (PMID 36245390)
- the compound promotes the reaction [Tetrachlorodibenzodioxin results in increased activity of CYP1A1 protein] (PMID 36245390)
- hexamethylene bisacetamide inhibits the reaction [[the compound binds to HPX protein] which results in increased expression of HMOX1 mRNA] (PMID 12042074)
- [the compound binds to HPX protein] which results in increased expression of HMOX1 mRNA (PMID 12042074)
- hexamethylene bisacetamide promotes the reaction [[the compound binds to HPX protein] which results in increased expression of MT1 mRNA] (PMID 12042074)
- hexamethylene bisacetamide promotes the reaction [[the compound binds to HPX protein] which results in increased expression of MT2 mRNA] (PMID 12042074)
- [the compound binds to HPX protein] which results in increased expression of MT1 mRNA (PMID 12042074)
- [the compound binds to HPX protein] which results in increased expression of MT2 mRNA (PMID 12042074)

Compound: mesoporphyrin IX (MeSH C031468)
